estrone 3-sulfate(out) + n H(+)(out) = estrone 3-sulfate(in) + n H(+)(in)
Rhea reaction RHEA:75483

Left side:
- estrone 3-sulfate [estrone 3-sulfate(1−)] (outside): CHEBI:60050; formula C18H21O5S, charge -1; SMILES C[C@]12CC[C@@H]3c4ccc(OS(=O)(=O)[O-])cc4CC[C@H]3[C@@H]1CCC2=O
- n x H(+) [hydron] (outside): CHEBI:15378; formula H, charge 1; SMILES [H+]
Right side:
- estrone 3-sulfate [estrone 3-sulfate(1−)] (inside): CHEBI:60050; formula C18H21O5S, charge -1; SMILES C[C@]12CC[C@@H]3c4ccc(OS(=O)(=O)[O-])cc4CC[C@H]3[C@@H]1CCC2=O
- n x H(+) [hydron] (inside): CHEBI:15378; formula H, charge 1; SMILES [H+]
Reaction SMILES (left to right): [H][C@@]12CCC3=C(C=CC(OS(=O)(=O)[O-])=C3)[C@@]1([H])CC[C@]1(C)C(=O)CC[C@@]21[H].[H+].[H+].[H+].[H+].[H+]>>[H][C@@]12CCC3=C(C=CC(OS(=O)(=O)[O-])=C3)[C@@]1([H])CC[C@]1(C)C(=O)CC[C@@]21[H].[H+].[H+].[H+].[H+].[H+]
Status: approved, transport across a membrane, chemically balanced.

Enzymes curated in Swiss-Prot (6 proteins, 6 organisms):
- Homo sapiens (Human): SLC46A3, Lysosomal proton-coupled steroid conjugate and bile acid symporter SLC46A3 (Q7Z3Q1; experimental; PMID:36741448)
- Bos taurus (Bovine): SLC46A3, Lysosomal proton-coupled steroid conjugate and bile acid symporter SLC46A3 (A5D7V7; by similarity)
- Gallus gallus (Chicken): SLC46A3, Lysosomal proton-coupled steroid conjugate and bile acid symporter SLC46A3 (Q5F4B8; by similarity)
- Mus musculus (Mouse): Slc46a3, Lysosomal proton-coupled steroid conjugate and bile acid symporter SLC46A3 (Q9DC26; by similarity)
- Pongo abelii (Sumatran orangutan) (Pongo pygmaeus abelii): SLC46A3, Lysosomal proton-coupled steroid conjugate and bile acid symporter SLC46A3 (Q5RBM3; by similarity)
- Rattus norvegicus (Rat): Slc46a3, Lysosomal proton-coupled steroid conjugate and bile acid symporter SLC46A3 (Q5BK75; by similarity)

Literature: PMID:36741448
